N5-2,4-diaminobutanoate-N1-citryl-N3-dec-2-enoyl-N3-hydroxy-1,3-diaminopropane (cpd34612) in ModelSEED biochemistry

formula C23H39N4O9, charge -1, mass 515.582; SMILES CCCCCCC/C=C/C(=O)N(O)CCCNC(=O)CC(O)(CC(=O)NCCC([NH3+])C(=O)[O-])C(=O)[O-]; InChIKey WDCFYLSTAYRITO-CSKARUKUSA-M

MetaCyc CPD-21020

Formed in:
- ATP + L-2,4-Diaminobutyrate + N1-citryl-N3-dec-2-enoyl-N3-hydroxy-1,3-diaminopropane <=> PPi + AMP + H+ + N5-2,4-diaminobutanoate-N1-citryl-N3-dec-2-enoyl-N3-hydroxy-1,3-diaminopropane (rxn41590)
Consumed in:
- ATP + 2-Oxoglutarate + N5-2,4-diaminobutanoate-N1-citryl-N3-dec-2-enoyl-N3-hydroxy-1,3-diaminopropane <=> PPi + AMP + H+ + baumannoferrin A (rxn44367)